Organism: Homo sapiens

Subunits:
Histone deacetylase 4 (HDAC4, UniProt P56524), EC 3.5.1.98. Responsible for the deacetylation of lysine residues on the N-terminal part of the core histones (H2A, H2B, H3 and H4). Histone deacetylation gives a tag for epigenetic repression and plays an important role in transcriptional regulation, cell cycle progression and developmental events. Histone deacetylases act via the formation of large multiprotein complexes. Involved in muscle maturation via its interaction with the myocyte enhancer factors such as MEF2A, MEF2C and MEF2D
Mitogen-activated protein kinase 3 (MAPK3, UniProt P27361), EC 2.7.11.24. Involved in both the initiation and regulation of meiosis, mitosis, and postmitotic functions in differentiated cells by phosphorylating a number of transcription factors such as ELK-1. Phosphorylates EIF4EBP1; required for initiation of translation. Phosphorylates microtubule-associated protein 2 (MAP2). Phosphorylates SPZ1. Phosphorylates heat shock factor protein 4 (HSF4)

Enzyme or complex: HDAC4-ERK1 complex